A lipid-related gene of Arabidopsis thaliana (LIPID MAPS Proteome Database).

GO function: protein prenyltransferase activity (IEA)
GO process: protein prenylation (IEA)
Domains: Protein prenyltransferase, alpha subunit

Together, these records describe AT1G10095, protein prenylyltransferase-related protein (Arabidopsis thaliana).